A KEGG ortholog group

## Functional classification
- KEGG Orthology (KO) > Not Included in Pathway or Brite > Unclassified: metabolism > Enzymes with EC numbers

This ortholog is thiosulfate:glutathione sulfurtransferase.
KEGG ortholog K01013
Symbol: TSTD1
EC: 2.8.1.-

## Genes in model organisms
- Homo sapiens (human): TSTD1
- Mus musculus (house mouse): Tstd1
- Rattus norvegicus (rat): Tstd1
- Danio rerio (zebrafish): si:ch211-161h7.8, 561325, tstd1

## References
- Melideo SL et al. Biosynthesis of a central intermediate in hydrogen sulfide metabolism by a novel human sulfurtransferase and its yeast ortholog. Biochemistry 53:4739-53 (2014) PMID:24981631
